# HVCN1 (hydrogen voltage gated channel 1)

Organism: Homo sapiens
Source: PhosphoSitePlus regulatory sites

Modified sites with a known effect (1):
- T9 phosphorylation: SKFLRHFtVVGDDYH | function: activity, induced; receptor internalization, induced | process: carcinogenesis, induced | note: HVCN1s channel currents turn on more rapidly and current amplitude is increased than HVCN1-L channels Receptor-internalization more in HVCN1-L than HVCN1s | PMID 25425665

Protein type: Channel, cation; Membrane protein, integral; Membrane protein, multi-pass
UniProt: Q96D96-4
